Curated chemical-gene interactions, Comparative Toxicogenomics Database
Organism: Daphnia magna

The compound results in increased expression of mRNA:
- ABCA3, ADH, ADIPOQ, ASS1, CPAP1-G, CSMD2, CTSLL, CYT, DY, FAM162A, FRRS1, FST, HEBP2, MFAS, MMP1, PLOD3, PRDM1A, PRSS1, RBBP5, RPLP1, SETMAR, SPZ6, TFB1M (PMID 24038158)
- CLVS1, CPAP3-A1, CRISP2, CSMD3, CYT-B5, MCM8, PAPLN, RSU1, TXNDC17 (PMID 27553699)

The compound results in decreased expression of mRNA:
- GSS, KCTD10, NELFB, UBC (PMID 24038158)
- HSD17B12 (PMID 27553699)

Compound: fenoxycarb (MeSH C052034)
